# inosine/uridine nucleosidase
KEGG ortholog K25589
Symbol: inuH
EC: 3.2.2.2, 3.2.2.3

## Reactions catalysed
* Uridine + H2O <=> Uracil + D-Ribose (R01080)
* Inosine + H2O <=> Hypoxanthine + D-Ribose (R01770)

## Pathways
* Purine metabolism (map00230)
* Pyrimidine metabolism (map00240)
* Metabolic pathways (map01100)
* Nucleotide metabolism (map01232)

## Functional classification
* Enzymes > 3. Hydrolases > 3.2  Glycosylases > 3.2.2  Hydrolysing N-glycosyl compounds > 3.2.2.2  inosine nucleosidase
* Enzymes > 3. Hydrolases > 3.2  Glycosylases > 3.2.2  Hydrolysing N-glycosyl compounds > 3.2.2.3  uridine nucleosidase

## Cross-references
* COG: COG1957
* GO: 0047724 0045437

## References
* Gopaul DN et al. Inosine-uridine nucleoside hydrolase from Crithidia fasciculata. Genetic characterization, crystallization, and identification of histidine 241 as a catalytic site residue. Biochemistry 35:5963-70 (1996) PMID:8634237
